GPSM2 (G-protein signaling modulator 2)
Signalling relations curated in SPIKE. Organism: Homo sapiens.

Interacts with: NUMA1 (Y2H) [PMID 15537540, 17145710]; GLIS2 (Y2H) [PMID 17289029]; GPSM2 [PMID 15537540]; GPSM2 [PMID 15537540]; GNAI1 (Y2H) [PMID 17145710]; RBM10 (IP) [PMID 16713569]